Organism: Homo sapiens

Receptors in cell-cell communication lists:
1. GFRA2 (GDNF family receptor alpha-2): listed by Baccin 2019 (via LIANA), CellTalkDB, Cellinker (via LIANA), ConnectomeDB2025, EMBRACE (via LIANA), HPMR (via LIANA), LRdb, NicheNet v1, NicheNet v2, OmniPath ligrecextra, Qiao 2014, Ramilowski 2015, connectomeDB2020, iTALK; secreted ligand; literature supported; stimulation; PMID 9182803, 10829012, 9883723, 9407096, 11544105, 9192898, 29414779, 31392261, 31535977
2. RET (Proto-oncogene tyrosine-protein kinase receptor Ret): listed by Baccin 2019 (via LIANA), CellTalkDB, Cellinker (via LIANA), ConnectomeDB2025, EMBRACE (via LIANA), HPMR (via LIANA), LRdb, NicheNet v1, NicheNet v2, OmniPath ligrecextra, Qiao 2014, Ramilowski 2015, connectomeDB2020, iTALK; secreted ligand; literature supported; stimulation; PMID 9182803, 9192898, 31392261, 31535977
3. GFRA1 (GDNF family receptor alpha-1): listed by Baccin 2019 (via LIANA), CellTalkDB, Cellinker (via LIANA), ConnectomeDB2025, EMBRACE (via LIANA), LRdb, NicheNet v1, NicheNet v2, OmniPath ligrecextra, Qiao 2014, Ramilowski 2015, connectomeDB2020, iTALK; secreted ligand; literature supported; stimulation; PMID 9182803, 9407096, 9883723, 10829012
4. GFRA2+RET: listed by CellChatDB (via LIANA), CellChatDB v2, CellPhoneDB (via LIANA), ICELLNET (via LIANA), LIANA consensus, OmniPath ligrecextra; GDNF signalling; secreted signaling; PMID 11544106, 9182803, 9192684
5. GFRA3 (GDNF family receptor alpha-3): listed by CellTalkDB, LIANA consensus, LRdb, NicheNet v1, NicheNet v2, OmniPath ligrecextra; predicted; PMID 32196115
6. GFRA1+RET: listed by ICELLNET (via LIANA), LIANA consensus
7. RET+GFRA2: listed by CellPhoneDB v5, ICELLNET v2; Signaling by Neurotrophin; ligand-receptor; Growth factor: GDNF family; PMID 9182803, 9192684
8. GFRA4 (GDNF family receptor alpha-4): listed by NicheNet v1; predicted
9. NCAM1 (Neural cell adhesion molecule 1): listed by NicheNet v1; predicted
10. PIK3CB (Phosphatidylinositol 4,5-bisphosphate 3-kinase catalytic subunit beta isoform): listed by NicheNet v1; predicted
11. RET+GFRA1: listed by ICELLNET v2; Growth factor: GDNF family; PMID 9182803, 9192684
12. SDC3 (Syndecan-3): listed by ConnectomeDB2025; PMID 21200028

Ligand: NRTN
Protein name: Neurturin